Organism: Rattus norvegicus
Source: CORUM 5.0

Subunits:
- Ctnnb1
- Pdpk1

Complex: PDK1-beta-catenin complex